Curated chemical-gene interactions, Comparative Toxicogenomics Database
Organism: Mus musculus

Effects on cell and tissue processes:
- the compound inhibits the reaction [Glutamic Acid results in increased negative regulation of neuron projection arborization], in Cell Line, Tumor, Neurites (PMID 16352620)
- the compound inhibits the reaction [quinoline yellow results in increased negative regulation of neuron projection arborization], in Cell Line, Tumor, Neurites (PMID 16352620)

Compound: aptiganel (MeSH C079779)
